Pathway figure: Oncogenic Signaling Disruptor, NDRG1: Molecular and Cellular Mechanisms of Activity
Paper: The Oncogenic Signaling Disruptor, NDRG1: Molecular and Cellular Mechanisms of Activity. Jason Chekmarev, et al. Cells. 2021 Sep;10(9):2382. PMC8465210, F14
Candidate Homo sapiens genes, from OCR of the figure and alias matching: CUX1, SART3, PIK3R1, PIK3R2, ARHGEF7, CBFA2T2, PPP1R13B, PPP1R12C, REXO2, GRB2, CBL, PIK3CA, PIK3CB, PIK3CD, PIK3CG, PIK3R3, PIK3R4, PIK3R5, PIK3R6

Caption: c-Cbl enhances the PI3K/AKT pathway via PI3K recruitment. (A) RTK activation allows the p85 regulatory subunit of PI3K to bind to the phosphor-tyrosine residues of RTKs. This interaction relieves the p85 suppression of the p110 catalytic subunit, and allows PI3K to phosphorylate PIP2 to PIP3, initiating the PI3K/AKT pathway that leads to cell survival and proliferation. (B) c-Cbl’s Tyr731 residue is phosphorylated after RTK stimulation, enabling it to bind and recruit PI3K via the p85 regulatory subunit. This results in enhanced PIP2 phosphorylation and PI3K/AKT pathway activation, and thuss promotes cellular survival and proliferation.
